# FLT3
Organism: Homo sapiens
Modification: phosphorylation
Protein name: Receptor-type tyrosine-protein kinase FLT3

Substrates and sites (the sources may list a subunit or partner of the modifying enzyme):
1. ACAT1: Tyr407 [SIGNOR; PMID 34289383]
2. CDKN1B: Tyr88 [SIGNOR, Sparser; PMID 28522571]
3. FLT3: Tyr589 [HPRD, KEA, PhosphoSite, RLIMS-P, SIGNOR, phosphoELM; PMID 11971190, 16684964, 19276253, 16627759]; Tyr591 [HPRD, KEA, PhosphoSite, RLIMS-P, SIGNOR, phosphoELM; PMID 11971190, 18071308, 16684964, 26411368, 16627759]; Tyr597 [HPRD, KEA, PhosphoSite, SIGNOR, phosphoELM; PMID 11971190]; Tyr599 [HPRD, KEA, PhosphoSite, RLIMS-P, SIGNOR, phosphoELM; PMID 11971190, 16684964]; Tyr726 [KEA, PhosphoSite, SIGNOR; PMID 16627759]; Tyr842 [KEA, PhosphoSite, SIGNOR, phosphoELM; PMID 16627759, 28271164]; Tyr955 [KEA, PhosphoSite, SIGNOR; PMID 16627759]; Tyr969 [KEA, PhosphoSite, SIGNOR; PMID 16627759, 31395582]
4. IDH1: Tyr42 [SIGNOR; PMID 34289383]; Tyr391 [PhosphoSite, SIGNOR; PMID 34289383]
5. IDH2: Tyr107 [SIGNOR; PMID 34289383]
6. PDGFRB: Tyr751 [HPRD, PhosphoSite, phosphoELM]; Tyr857 [HPRD, PhosphoSite, phosphoELM]
7. PDHA1: Tyr301 [PhosphoSite]
8. PDK1: Tyr243 [PhosphoSite, REACH; PMID 22195962]
9. RASA1: Tyr460 [HPRD, PhosphoSite, phosphoELM]
10. SH2B1: Tyr439 [phosphoELM]
11. SHC1: Tyr239 [HPRD, KEA; PMID 10482988, 16497976, 17016520, 17389395, 19901323, 20068231, 9388490, 9710204, 10891441, 11075717, 11687594, 15592455, 9121430, 9685404, 9927207]; Tyr240 [HPRD, KEA; PMID 10482988, 16497976, 17389395, 19901323, 20068231, 9096689, 9388490, 9710204, 11075717, 15592455, 9121430, 9685404, 9927207]; Tyr318 [HPRD, KEA; PMID 10482988, 10764799, 10816433, 10896916, 10921922, 11075717, 12237775, 16497976, 17016520, 17389395, 18452278, 18578522, 18669648, 19651622, 19664994, 19901323, 20068231, 20230923, 9121430, 9446569, 9710204, 9741627]; Tyr349 [HPRD, KEA, PhosphoSite, SIGNOR, phosphoELM; PMID 10482988, 10891441, 11075717, 11687594, 15592455, 9121430, 9388490, 9685404, 9710204, 9927207, 16497976, 17016520, 17389395, 19901323, 20068231]; Tyr350 [HPRD, KEA, PhosphoSite, SIGNOR, phosphoELM; PMID 10482988, 11075717, 15592455, 9096689, 9121430, 9388490, 9685404, 9710204, 9927207, 16497976, 17389395, 19901323, 20068231]; Tyr427 [HPRD, KEA, SIGNOR; PMID 10482988, 10764799, 10816433, 10896916, 10921922, 11075717, 12237775, 12522270, 15592455, 8610109, 8702728, 9121430, 9446569, 9685404, 9710204, 9741627, 9927207, 16497976, 17016520, 17389395, 18452278, 18578522, 18669648, 19651622, 19664994, 19901323, 20068231, 20230923]; Tyr428 [HPRD, PhosphoSite, phosphoELM]
12. SIRT3: Tyr226 [SIGNOR; PMID 34289383]
13. STAT5A: Tyr694 [SIGNOR; PMID 17356133]